# MYL10
Organism: Homo sapiens
Identifier: Q9BUA6
Protein name: Myosin regulatory light chain 10

Regulation collected from pathway and interaction resources:
Signalling regulators without a cited paper, each activates MYL10: IL7, MYLK, MYLK2, MYLK3 [Wang]; ROCK1, ROCK2 [KEGG-MEDICUS, Wang]
Signalling regulators without a cited paper, each inhibits MYL10: PPP1CA, PPP1CB, PPP1CC, PPP1R12A [Wang]

Intercellular roles and location: intracellular, transmembrane